Transferred to 7.4.2.2
EC 3.6.3.22
Class: Hydrolases > Acting on acid anhydrides > Acting on acid anhydrides to catalyse transmembrane movement of substances

Comment:
* Transferred entry: nonpolar-amino-acid-transporting ATPase. Now EC 7.4.2.2, ABC-type nonpolar-amino-acid transporter

History:
* EC 3.6.3.22 created 2000, deleted 2018
